Pathway figure: DDR-adapted model in meiotic silencing
Paper: Sex chromosome inactivation in germ cells: emerging roles of DNA damage response pathways. Yosuke Ichijima, et al. Cell Mol Life Sci. ;69(15):2559-2572. PMC3744831, Fig. 2
Candidate Homo sapiens genes, from OCR of the figure and alias matching: SPO11, MDC1, H2AX, ATR, ATM, TOPBP1

Caption: The DDR-adapted model in meiotic silencing. There are two DDR pathways that underlie mammalian meiosis. a Spo11-dependent DSBs accompany the ATM-dependent DDR pathway and lead to meiotic recombination. After DNA end resection at DSBs, ATR is also activated on the ssDNA region. b Asynapsis regions are recognized by the ATR-dependent pathway, but are independent of ATM. This DDR pathway is distinct from the DSBs-associated DDR pathway and leads to meiotic silencing. MDC1 directs γH2AX amplification and chromosome-wide spreading. c In somatic DDR, the pathway following DSBs is regulated by ATM and is associated with silencing, DSBs repair, and checkpoint activation. d In somatic DDR, the ATR-dependent pathway is activated following DNA replication stress at the stalled replication fork in the S phase. At the stalled replication fork, ssDNA is recognized by RPA and the ATR-TOPBP1 complex is activated. This pathway is associated with silencing, DNA repair, and activation of the replication checkpoint
